Lidocaine (cpd16326) in ModelSEED biochemistry

formula C14H23N2O, charge 1, mass 235.0; SMILES CC[NH+](CC)CC(=O)Nc1c(C)cccc1C; InChIKey NNJVILVZKWQKPM-UHFFFAOYSA-O

KEGG C07073; BiGG lido

Formed in:
- Lidocaine [outside] <=> Lidocaine [inside] (rxn34425)
Consumed in:
- Lidocaine <=> Monoethylglycinexylidide (rxn11821, EC 1.14.14.1)
- NADPH + O2 + H+ + Lidocaine => H2O + NADP + 3-Hydroxylidocaine (rxn11822, EC 1.14.14.1)
- H2O + Lidocaine <=> H+ + 2,6-DMA + N,N-Diethylglycine (rxn11828, EC 3.1.1.1)
- 2 O2 + Lidocaine => 2 Formate + 2 H+ + Monoethylglycinexylidide (rxn34683)